Target family: SLC56 Sideroflexins
Class: transporter

Members:
1. sideroflexin 1: SFXN1 (sideroflexin 1)
2. sideroflexin 2: SFXN2 (sideroflexin 2)
3. sideroflexin 3: SFXN3 (sideroflexin 3)
4. sideroflexin 4
5. sideroflexin 5: SFXN5 (sideroflexin 5)